MNXR120043: cholesterol 7-desaturase

Reaction: NAD(P) (MNXM137) + 7-dehydrocholesterol (MNXM730454) + 2 H2O (WATER) = NAD(P)H (MNXM162231) + cholesterol (MNXM726122) + O2 (MNXM735438)
Not balanced or not checked.
Compounds:
- NAD(P) (MNXM137; metacycM:NAD-P-OR-NOP), C21H25N7O14P2*, charge -1, SMILES [*]O[C@@H]1[C@H](O)[C@@H](COP(=O)([O-])OP(=O)([O-])OC[C@H]2O[C@@H]([N+]3=CC=CC(C(N)=O)=C3)[C@H](O)[C@@H]2O)O[C@H]1N1C=NC2=C(N)N=CN=C21
- 7-dehydrocholesterol (MNXM730454; chebi:17759), C27H44O, charge 0, SMILES CC(C)CCC[C@@H](C)[C@H]1CC[C@H]2C3=CC=C4C[C@@H](O)CC[C@]4(C)[C@H]3CC[C@]12C
- H2O (WATER; mnx:WATER), H2O, charge 0, SMILES [H]O[H]
- NAD(P)H (MNXM162231; metacycM:NADH-P-OR-NOP), C21H26N7O14P2*, charge -2, SMILES [*]O[C@@H]1[C@H](O)[C@@H](COP(=O)([O-])OP(=O)([O-])OC[C@H]2O[C@@H](N3C=CCC(C(N)=O)=C3)[C@H](O)[C@@H]2O)O[C@H]1N1C=NC2=C1N=CN=C2N
- cholesterol (MNXM726122; chebi:16113), C27H46O, charge 0, SMILES CC(C)CCC[C@@H](C)[C@H]1CC[C@H]2[C@@H]3CC=C4C[C@@H](O)CC[C@]4(C)[C@H]3CC[C@]12C
- O2 (MNXM735438; chebi:15379), O2, charge 0, SMILES O=O
EC numbers: 1.14.19.21 (cholesterol 7-desaturase)

The same reaction in each source database:
- MetaCyc RXN-16379: cholesterol + dioxygen + NAD(P)H + H+ => 7-dehydrocholesterol + NAD(P)+ + 2 H2O
- ModelSEED rxn46082: O2 + H+ + Cholesterol + NADH-P-OR-NOP = 2 H2O + Provitamin D3 + NAD-P-OR-NOP
